Metabolic pathway of arachidonic acid as it was known in (a) 1971, (b) 1975 and (c) 1976
Adventures in vascular biology: a tale of two mediators. S Moncada. Philos Trans R Soc Lond B Biol Sci. 2006 May 29;361(1469):735-759. PMC1609404, F1

Possible Homo sapiens genes, matched automatically to the figure's text: NEUROD1, TUBB4B, CRCP, CYTL1, GPR162, BGN, GPI, PGPEP1
